Curated chemical-gene interactions, Comparative Toxicogenomics Database
Organism: Equus caballus

Effects on cell and tissue processes:
- the compound results in decreased glutathione transferase activity, in Liver (PMID 34314733)
- Cysteine inhibits the reaction [the compound results in decreased glutathione transferase activity], in Liver (PMID 34314733)
- Glutathione inhibits the reaction [the compound results in decreased glutathione transferase activity], in Liver (PMID 34314733)

Compound: 3,4-Dihydroxyphenylacetic Acid (MeSH D015102)
